Curated chemical-gene interactions, Comparative Toxicogenomics Database
Organism: Spodoptera littoralis

Effects on cell and tissue processes:
- the compound inhibits the reaction [alpha-xenorhabdolysin, Xenorhabdus nematophila results in increased positive regulation of cytolysis], in Hemocytes (PMID 12441337)

Compound: Raffinose (MeSH D011887)
